fructan biosynthesis

Organisms with evidence: Helianthus tuberosus, Allium cepa, Bacillus subtilis subsp. subtilis str. 168, Hordeum vulgare
Source: MetaCyc

Reaction steps:
1. 2 sucrose => 1-kestotriose + D-glucopyranose (EC 2.4.1.99; RXN-1781)
   enzyme: 1-sucrose:sucrose fructosyltransferase, gene not recorded; inhibited by copper sulfate, Ag+, Mn2+
   enzyme: 1-sucrose:sucrose fructosyltransferase [Helianthus tuberosus], encoded by sst-1
2. 2 1-kestotriose => 1,1-kestotetraose + sucrose (EC 2.4.1.100; RXN-1801)
   enzyme: 1,2-β-fructan 1F-fructosyltransferase, gene not recorded
   enzyme: 1,2-beta-fructan 1F-fructosyltransferase [Helianthus tuberosus], encoded by fft-1
3. 1-kestotriose + sucrose => neokestose + sucrose (EC 2.4.1.-; RXN-1802)
   enzyme: fructan:fructan 6G-fructosyltransferase, gene not recorded
   enzyme: fructan:fructan 6G-fructosyltransferase [Allium cepa], encoded by 6G-FFT
   follows step 1
4. 1-kestotriose + sucrose => 1,6-kestotetraose + D-glucopyranose (EC 2.4.1.10; RXN-1804)
   enzyme: sucrose:fructan 6-fructosyltransferase, gene not recorded (protein sucrose:fructan 6-fructosyltransferase 23 kDa subunit + sucrose:fructan 6-fructosyltransferase 49 kDa subunit)
   enzyme: levansucrase [Bacillus subtilis], encoded by sacB (BSU34450); located in extracellular space
   enzyme: sucrose:fructan 6-fructosyltransferase [Hordeum vulgare], encoded by 6-SFT
   follows step 1
5. 2 sucrose => 6-kestotriose + D-glucopyranose (EC 2.4.1.10; RXN-1803)
   enzyme: sucrose:sucrose 6-fructosyltransferase, gene not recorded (protein sucrose:fructan 6-fructosyltransferase 23 kDa subunit + sucrose:fructan 6-fructosyltransferase 49 kDa subunit)
   enzyme: levansucrase [Bacillus subtilis], encoded by sacB (BSU34450); located in extracellular space
   enzyme: sucrose:sucrose 6-fructosyltransferase [Hordeum vulgare], encoded by 6-SFT

Genes (5): sst-1, fft-1, 6G-FFT, sacB, 6-SFT

Identifier: PWY-822
Pathway class: Polysaccharide Biosynthesis
Linked pathways: sucrose -> Sucrose Biosynthesis
Expected taxonomic range: Bacteria; Embryophyta
